MNXR193211: reaction in the MetaNetX namespace

Reaction: sulfur + cytidylyl molybdenum cofactor (trioxo) + an electron-transfer quinol + ATP = cytidylyl molybdenum cofactor (sulfo-dioxo) + an electron-transfer quinone + ADP + phosphate
Mass and charge balanced.
Compounds:
- sulfur (MNXM1107418; chebi:26833), S, charge 0, SMILES S
- cytidylyl molybdenum cofactor (trioxo) (MNXM1132369; metacycM:CPD-23445), C19H22MoN8O16P2S2, charge -3, SMILES NC1=NC(=O)N([C@@H]2O[C@H](COP(=O)([O-])OP(=O)([O-])OC[C@H]3O[C@H]4NC5=C(N[C@H]4C4=C3S[Mo](=O)(=O)([O-])S4)C(=O)NC(N)=N5)[C@@H](O)[C@H]2O)C=C1
- an electron-transfer quinol (MNXM162252; metacycM:ETR-Quinols), C6H2O2*4, charge 0, SMILES [*]C1=C([*])C(O)=C([*])C([*])=C1O
- ATP (MNXM3; chebi:30616), C10H12N5O13P3, charge -4, SMILES NC1=NC=NC2=C1N=CN2[C@@H]1O[C@H](COP(=O)([O-])OP(=O)([O-])OP(=O)([O-])[O-])[C@@H](O)[C@H]1O
- cytidylyl molybdenum cofactor (sulfo-dioxo) (MNXM1132488; metacycM:CPD-23673), C19H23MoN8O15P2S3, charge -2, SMILES NC1=NC(=O)N([C@@H]2O[C@H](COP(=O)([O-])OP(=O)([O-])OC[C@H]3O[C@H]4NC5=C(N[C@H]4C4=C3S[Mo](=O)(O)(=S)S4)C(=O)NC(N)=N5)[C@@H](O)[C@H]2O)C=C1
- an electron-transfer quinone (MNXM2824; metacycM:ETR-Quinones), C6O2*4, charge 0, SMILES [*]C1=C([*])C(=O)C([*])=C([*])C1=O
- ADP (MNXM40333; chebi:456216), C10H12N5O10P2, charge -3, SMILES NC1=NC=NC2=C1N=CN2[C@@H]1O[C@H](COP(=O)([O-])OP(=O)([O-])[O-])[C@@H](O)[C@H]1O
- phosphate (MNXM9; chebi:43474), HO4P, charge -2, SMILES [H]OP(=O)([O-])[O-]

The same reaction in each source database:
- MetaCyc RXN-21549: cytidylyl molybdenum cofactor (trioxo) + sulfur(0) + ATP + an electron-transfer quinol => cytidylyl molybdenum cofactor (sulfo-dioxo) + an electron-transfer quinone + ADP + phosphate
